nlrb6 (ZFIN:ZDB-GENE-180104-13)
GO-CAM causal activity model. Organism: Danio rerio.

Other statements:
- ZDB-GENE-180104-13 (located in cytoplasm) [PMID 24858030]